nrp1a (ZFIN:ZDB-GENE-030519-2)
Organism: Danio rerio
Type: Gene Ontology causal activity model

Annotated activities:
- nrp1a acts causally upstream of or within angiogenesis [PMID 18000534]
- nrp1a acts causally upstream of or within neural crest cell migration [PMID 16860789]
- nrp1a acts causally upstream of or within motor neuron axon guidance [PMID 26489457]
- nrp1a acts causally upstream of or within regulation of retinal ganglion cell axon guidance [PMID 27974617]
- nrp1a acts causally upstream of or within vasculature development [PMID 12142468]
- nrp1a acts causally upstream of or within sprouting angiogenesis [PMID 25384978]
- nrp1a acts causally upstream of or within regulation of vascular endothelial growth factor receptor signaling pathway [PMID 15305285]
- nrp1a acts causally upstream of or within thymus development [PMID 16860789]
- nrp1a acts causally upstream of or within response to hypoxia [PMID 26681691]
- nrp1a acts causally upstream of or within axon guidance [PMID 17251263]
- nrp1a acts causally upstream of or within vasculogenesis [PMID 15305285]
- nrp1a acts causally upstream of or within cartilage development [PMID 16860789]
- nrp1a acts causally upstream of or within axon extension [PMID 20946666]
- nrp1a acts causally upstream of or within larval heart development [PMID 16860789]
- nrp1a acts causally upstream of or within axonal fasciculation [PMID 15456815]
- nrp1a has vascular endothelial growth factor receptor activity [PMID 12142468]